# fbpb regulon

Organism: Bacillus subtilis 168
Source: SubtiWiki

Repressed targets (3):
- lutB (BSU_34040), lactate oxidase: translation inhibition
- lutC (BSU_34030), unknown: translation inhibition
- lutA (BSU_34050), lactate oxidase: translation inhibition

Regulator gene: regulator of iron homeostasis
